Tubb5: innate immunity interactions
Curated in InnateDB. Organism: Mus musculus.

- Eed interacts with Tubb5 (physical association). coimmunoprecipitation, stem cell, embryo, PMID 24457600; affinity chromatography technology, PMID 24457600